Heparin
Sus scrofa, Comparative Toxicogenomics Database, MeSH D006493

Interactions in context:
- zinc chloride promotes the reaction [PSP-I protein binds to Heparin] (PMID 16819821)
- Zinc promotes the reaction [PSP-I protein binds to Heparin] (PMID 16819821)

Effects on cell and tissue processes:
- Heparin results in increased sperm capacitation, in Spermatozoa (PMID 38145882)
- perfluorooctanoic acid inhibits the reaction [Heparin results in increased sperm capacitation], in Spermatozoa (PMID 38145882)
